Pathway figure: Apoptosis mediated by death receptors requires the FADD adaptor molecule
Paper: FADD adaptor in cancer. Léa Tourneur, et al. Med Immunol. 2005;4:1-1. PMC550674, F2
Automatic matches of the figure's words to Homo sapiens gene names (unchecked): FADD, TNF, TRADD, TRAF2

Caption: Apoptosis mediated by death receptors requires the FADD adaptor molecule. (A) Engagement of a Fas ligand trimer on a trimer of Fas leads to FADD adaptor molecule recruitment through homotypic DD interactions. FADD next binds initiator pro-caspase through DED interactions. This Fas/FADD/pro-caspase complex forms the Fas death-inducing signaling complex (DISC) since initiator pro-caspase activates a caspase cascade resulting in apoptotic death of the cell. Alternatively, c-FLIPs can promote cell survival by interacting with FADD through their respective DED, thus hindering recruitment and activation of initiator pro-caspase. (B) Signaling mediated by TNF-R1 implicates formation of two sequential complexes [61]. The complex I (in blue) contains the TNF-R1, the adaptor TRADD, the receptor interacting kinase (RIP), and the TNF-receptor associated factor 2 (TRAF2). It assemblies rapidly following TNF-α stimulation and activates the NF-kB pathway which in turn induces expression of survival genes, including c-FLIP. Later on, complex I dissociates from the TNF-R1 and is internalized. FADD can then bind the liberated DD of TRADD and recruits initiator pro-caspase, forming complex II (in red) which is cytoplasmic. Activation of initiator pro-caspase 8/10 in complex II results in apoptosis of the cell. Red box: DD; hatched red box: DED.
